# TyrR1 regulon

Organism: Glaciecola sp. HTCC2999
Source: RegPrecise 3
Regulator type: Transcription factor
Regulation mode: activator (repressor)
Size: 3 genes in 2 operons
Method: comparative genomics reconstruction; positions are relative to the first gene's start codon

Regulated operons:
Operon tyrR1
  Site: GTGCAACGTAATCATTACAC at -44 (score 4.8)
  tyrR1 (GHTCC_010100011249): Transcriptional regulator of aromatic amino acid biosynthesis and degradation, TyrR family
Operon aroF-tyrA
  Site: GTGTAACGTAAAGTATACAC at -118 (score 5.1)
  aroF (GHTCC_010100005834): 2-keto-3-deoxy-D-arabino-heptulosonate-7-phosphate synthase (EC 2.5.1.54)
  tyrA (GHTCC_010100005829): Chorismate mutase I (EC 5.4.99.5) / Cyclohexadienyl dehydrogenase (EC 1.3.1.12)(EC 1.3.1.43)

Biological process: Aromatic amino acid metabolism
Effector: Tyrosine; Phenylalanine
Regulator family: TyrR
Regulator locus tag: GHTCC_010100011249
Regulog: TyrR1 - Alteromonadales
